Rex - Micrococcineae
Micrococcineae, RegPrecise 3

Biological process: Energy metabolism
Effector: NADH
Regulator family: Rex
Regulator type: Transcription factor
Regulation mode: repressor
Genomes: Brevibacterium linens BL2 (3 genes); Renibacterium salmoninarum ATCC 33209 (6 genes); Arthrobacter aurescens TC1 (7 genes); Arthrobacter sp. FB24 (7 genes); Janibacter sp. HTCC2649 (27 genes); Arthrobacter chlorophenolicus A6 (7 genes)
Most common sites: TAGTGAAGATTTTCACAA, TTGTGATCCAATGCACAT, TAGTGAAAGTTTTCACAA, TTGTCAGAAATTTCACAC, TCGTGAATATTTTCACAA, TCGTGAATCTTTTCACAA

Regulated gene orthologs, most conserved first:
- pckA (Phosphoenolpyruvate carboxykinase [GTP] (EC 4.1.1.32)): 5 of 6 genomes (BlinB01001106, RSal33209_0029, AAur_0832, Arth_0667, Achl_0814)
- ndh (NADH dehydrogenase (EC 1.6.99.3)): 5 of 6 genomes (BlinB01002401, RSal33209_0337, AAur_1268, Arth_1152, Achl_1225)
- whiB (WhiB-family transcriptional regulator involved in differentiation and sporulation): 5 of 6 genomes (BlinB01003060, RSal33209_1621, AAur_2682, Arth_2697, Achl_2428)
- pdhA (Pyruvate dehydrogenase E1 component, alpha subunit (EC 1.2.4.1)): 4 of 6 genomes (RSal33209_0546, AAur_1521, Arth_1381, Achl_1399)
- pdhB (Pyruvate dehydrogenase E1 component, beta subunit (EC 1.2.4.1)): 4 of 6 genomes (RSal33209_0547, AAur_1522, Arth_1382, Achl_1400)
- pdhC (Pyruvate dehydrogenase E2 (dihydrolipoamide acetyltransferase)): 4 of 6 genomes (RSal33209_0548, AAur_1523, Arth_1383, Achl_1401)
- pycA (Pyruvate carboxyl transferase (EC 6.4.1.1)): 3 of 6 genomes (AAur_1686, Arth_1546, Achl_1547)
- nuoA (NADH ubiquinone oxidoreductase chain A (EC 1.6.5.3)): 1 of 6 genomes (JNB_09029)
- nuoB (NADH-ubiquinone oxidoreductase chain B (EC 1.6.5.3)): 1 of 6 genomes (JNB_09024)
- nuoC (NADH-ubiquinone oxidoreductase chain C (EC 1.6.5.3)): 1 of 6 genomes (JNB_09019)
- nuoD (NADH-ubiquinone oxidoreductase chain D (EC 1.6.5.3)): 1 of 6 genomes (JNB_09014)
- nuoE (NADH-ubiquinone oxidoreductase chain E (EC 1.6.5.3)): 1 of 6 genomes (JNB_09009)
- nuoF (NADH-ubiquinone oxidoreductase chain F (EC 1.6.5.3)): 1 of 6 genomes (JNB_09004)
- nuoG (NADH-ubiquinone oxidoreductase chain G (EC 1.6.5.3)): 1 of 6 genomes (JNB_08999)
- nuoH (NADH-ubiquinone oxidoreductase chain H (EC 1.6.5.3)): 1 of 6 genomes (JNB_08994)
- nuoI (NADH-ubiquinone oxidoreductase chain I (EC 1.6.5.3)): 1 of 6 genomes (JNB_08989)
- nuoJ (NADH-ubiquinone oxidoreductase chain J (EC 1.6.5.3)): 1 of 6 genomes (JNB_08984)
- nuoK (NADH-ubiquinone oxidoreductase chain K (EC 1.6.5.3)): 1 of 6 genomes (JNB_08979)
- nuoL (NADH-ubiquinone oxidoreductase chain L (EC 1.6.5.3)): 1 of 6 genomes (JNB_08974)
- nuoM (NADH-ubiquinone oxidoreductase chain M (EC 1.6.5.3)): 1 of 6 genomes (JNB_08969)
- nuoN (NADH-ubiquinone oxidoreductase chain N (EC 1.6.5.3)): 1 of 6 genomes (JNB_08964)
- rex (Redox-sensitive transcriptional regulator Rex): 1 of 6 genomes (JNB_09294)
- hemA (Glutamyl-tRNA reductase (EC 1.2.1.70)): 1 of 6 genomes (JNB_09289)
- hemD (Uroporphyrinogen-III methyltransferase (EC 2.1.1.107) / Uroporphyrinogen-III synthase (EC 4.2.1.75)): 1 of 6 genomes (JNB_09279)
- hemB (Porphobilinogen synthase (EC 4.2.1.24)): 1 of 6 genomes (JNB_09274)
- atpI (ATP synthase protein I): 1 of 6 genomes (JNB_07044)
- atpB (ATP synthase A chain (EC 3.6.3.14)): 1 of 6 genomes (JNB_07039)
- atpE (ATP synthase C chain (EC 3.6.3.14)): 1 of 6 genomes (JNB_07034)
- atpF (ATP synthase B chain (EC 3.6.3.14)): 1 of 6 genomes (JNB_07029)
- atpH (ATP synthase delta chain (EC 3.6.3.14)): 1 of 6 genomes (JNB_07024)
- atpA (ATP synthase alpha chain (EC 3.6.3.14)): 1 of 6 genomes (JNB_07019)
- atpG (ATP synthase gamma chain (EC 3.6.3.14)): 1 of 6 genomes (JNB_07014)
- atpD (ATP synthase beta chain (EC 3.6.3.14)): 1 of 6 genomes (JNB_07009)
- atpC (ATP synthase epsilon chain (EC 3.6.3.14)): 1 of 6 genomes (JNB_07004)
